# BCL7B
Type: protein
Organism: Homo sapiens
Identifier: Q9BQE9
Protein name: B-cell CLL/lymphoma 7 protein family member B

Targets:
- BCL7B is a component of Embryonic stem cell-specific SWI/SNF (complex). PMID 19279220
- BCL7B is a component of GBAF (complex). PMID 30397315